Loteprednol
KEGG drug group DG01127

[Class]
Anti-inflammatory
DG01955  Corticosteroid
DG02068  Glucocorticoid

[Members]
D08147  Loteprednol (INN)
D01689  Loteprednol etabonate (JAN/USAN)  <US>

[Comment]
ATC code: S01BA14
